T-box(Trp) regulon
Clostridium novyi NT, RegPrecise 3

Biological process: Amino acid metabolism
Effector: Trp-tRNA
Regulator family: RF00230
Regulog: T-box(Trp) - Clostridiaceae
Regulator type: RNA regulatory element
Size: 2 genes in 2 operons
Method: comparative genomics reconstruction; positions are relative to the first gene's start codon

Regulated operons:
Operon trpB
  Element: ACAAGTCATTGACTG... at -375 (score 60.2)
  trpB (NT01CX_1342): Tryptophan synthase beta chain (EC 4.2.1.20)
Operon trpP
  Element: TAAAATCGTGGATCA... at -383 (score 93.7)
  trpP (NT01CX_0132): Substrate-specific component TrpP of tryptophan ECF transporter
